Organism: Homo sapiens

Receptors in cell-cell communication lists:
1. GABBR1 (Gamma-aminobutyric acid type B receptor subunit 1): listed by OmniPath ligrecextra; PMID 32871173, 30541966
2. GABBR2 (Gamma-aminobutyric acid type B receptor subunit 2): listed by OmniPath ligrecextra; PMID 32871173, 30541966
3. GABRA1+GABRB2: listed by OmniPath ligrecextra; PMID 23038269, 34417930
4. GABRA1+GABRB2+GABRD: listed by OmniPath ligrecextra; PMID 23038269, 34417930
5. GABRA1+GABRB2+GABRG2: listed by OmniPath ligrecextra; PMID 23038269, 34417930
6. GABRA1+GABRB3: listed by OmniPath ligrecextra; PMID 23038269, 34417930
7. GABRA1+GABRB3+GABRG2: listed by OmniPath ligrecextra; PMID 23038269, 34417930
8. GABRA2+GABRB3+GABRG2: listed by OmniPath ligrecextra; PMID 23038269, 34417930
9. GABRA3+GABRB3+GABRE: listed by OmniPath ligrecextra; PMID 23038269, 34417930
10. GABRA3+GABRB3+GABRG2: listed by OmniPath ligrecextra; PMID 23038269, 34417930
11. GABRA3+GABRB3+GABRQ: listed by OmniPath ligrecextra; PMID 23038269, 34417930
12. GABRA4+GABRB2+GABRD: listed by OmniPath ligrecextra; PMID 23038269, 34417930
13. GABRA4+GABRB3+GABRD: listed by OmniPath ligrecextra; PMID 23038269, 34417930
14. GABRA4+GABRB3+GABRG2: listed by OmniPath ligrecextra; PMID 23038269, 34417930
15. GABRA5+GABRB3+GABRG2: listed by OmniPath ligrecextra; PMID 23038269, 34417930
16. GABRA6+GABRB3+GABRD: listed by OmniPath ligrecextra; PMID 23038269, 34417930
17. GABRA6+GABRB3+GABRG2: listed by OmniPath ligrecextra; PMID 23038269, 34417930

Ligand: GAD1+SLC6A11